A lipid-related gene of Homo sapiens (LIPID MAPS Proteome Database).

EC Number: 4.2.1.17
Summary: The protein encoded by this gene is a bifunctional enzyme and is one of the four enzymes of the peroxisomal beta-oxidation pathway. The N-terminal region of the encoded protein contains enoyl-CoA hydratase activity while the C-terminal region contains 3-hydroxyacyl-CoA dehydrogenase activity. Defects in this gene are a cause of peroxisomal disorders such as Zellweger syndrome. Two transcript variants encoding different isoforms have been found for this gene. [provided by RefSeq, Oct 2009]
Catalytic Activity: (3S)-3-hydroxyacyl-CoA = trans-2(or 3)-enoyl- CoA + H(2)O.
Catalytic Activity: (3Z)-dodec-3-enoyl-CoA = (2E)-dodec-2-enoyl- CoA.
Catalytic Activity: (S)-3-hydroxyacyl-CoA + NAD(+) = 3-oxoacyl-CoA + NADH.
Disease: Fanconi renotubular syndrome 3 (FRTS3) [MIM
Enzyme Regulation: Enzyme activity enhanced by acetylation.
Pathway: Lipid metabolism; fatty acid beta-oxidation.
Ptm: Acetylated, leading to enhanced enzyme activity. Acetylation is enhanced by up to 80% after treatment either with trichostin A (TSA) or with nicotinamide (NAM) with highest increase on Lys-346. Acetylation and enzyme activity increased by about 1.5% on addition of fatty acids. {ECO
Similarity: In the C-terminal section; belongs to the 3- hydroxyacyl-CoA dehydrogenase family.
Similarity: In the N-terminal section; belongs to the enoyl-CoA hydratase/isomerase family.
Subcellular Location: Peroxisome.
Subunit: Monomer.
Tissue Specificity: Liver and kidney. Strongly expressed in the terminal segments of the proximal tubule. Lower amounts seen in the brain. {ECO
KEGG pathways: Carbon metabolism; Peroxisome; PPAR signaling pathway
GO function: 3-hydroxyacyl-CoA dehydrogenase activity (NAS); coenzyme binding (IEA); dodecenoyl-CoA delta-isomerase activity (IEA); enoyl-CoA hydratase activity (NAS); enzyme binding (IPI); receptor binding (IPI)
GO process: fatty acid beta-oxidation (NAS); internal protein amino acid acetylation (IDA)
GO component: cytoplasm (IDA); cytosol (IEA); intracellular membrane-bounded organelle (IDA); mitochondrion (IEA); nucleus (IDA); peroxisome (IDA)
Domains: 3-hydroxyacyl-CoA dehydrogenase, C-terminal; 3-hydroxyacyl-CoA dehydrogenase, NAD binding; 3-hydroxyacyl-CoA dehydrogenase, conserved site; 6-phosphogluconate dehydrogenase, C-terminal-like; ClpP/crotonase-like domain; Crotonase_core_superfam; Dehydrogenase, multihelical; Enoyl-CoA hydratase/isomerase, conserved site; NAD(P)-binding domain

The entry described above is EHHADH, enoyl-CoA, hydratase/3-hydroxyacyl CoA dehydrogenase (Homo sapiens).